HBG2 (Homo sapiens): relations recorded in Comparative Toxicogenomics Database
Gene-to-gene relations here were derived automatically, often by joining two papers through a shared chemical. They need not mean that one gene acts on the other.

HBG2 has its expression controlled by CYP1A2; CYP2B6; CYP2D6; CYP2E1; CYP3A4.
HBG2 has its state changed by CYP2D6 [PMID 21402134, 37329354]; CYP2E1 [PMID 15051535, 37329354]; CYP3A4 [PMID 21402134, 37329354]; CYP3A5 [PMID 21402134, 37329354]; MPO [PMID 1666626, 37329354].
HBG2 is affected by (R,R,R)-alpha-tocopherol [PMID 2606537]; 17beta-estradiol [PMID 17404688, 22217510]; 2,4,6-tribromophenol [PMID 31675489]; 2,4-dibromophenyl 2,4,6-tribromophenyl ether [PMID 31675489]; 3,3',5,5'-tetrabromobisphenol A [PMID 31675489]; Resveratrol [PMID 24526417]; Thiotepa [PMID 19616568]; acetylsalicylic acid [PMID 15456535]; benzo[a]pyrene [PMID 27901495]; benzo[a]pyrene diol epoxide I [PMID 20382639]; bisphenol A [PMID 31601247]; butyric acid [PMID 27231347]; cyclosporin A [PMID 25562108]; diethyldithiocarbamic acid [PMID 19616568]; disulfiram [PMID 19616568]; doxorubicin [PMID 17097070]; fluoxetine [PMID 19616568]; fulvestrant [PMID 31601247]; hydroquinone [PMID 37329354]; methylmercury chloride [PMID 28001369]; norethisterone acetate [PMID 22217510]; primaquine [PMID 19616568]; progesterone [PMID 17404688]; quercetin [PMID 15221776]; testosterone enanthate [PMID 17440010].
HBG2 is affected by troleandomycin [PMID 19616568].
HBG2 is in a complex with CHD4; GATA2; OGA; OGT.